TCL1A (T-cell leukemia/lymphoma 1A)
Signalling relations curated in SPIKE. Organism: Homo sapiens.

Upstream: MIR29A inhibits (-) TCL1A by mrna stability [Mraz 2009, PMID 19347736]
Upstream: CREB1 activates (+) TCL1A by transcription regulation. CREB1 TF target genes [Sherman 2010, PMID 20864035]
Upstream: TLE5 activates (+) TCL1A by transcription regulation [French 2003, PMID 12421830]
Downstream: TCL1A activates (+) AKT3 by physical interaction [Laine 2002, PMID 11707444]
Downstream: TCL1A inhibits (-) AP-1_II by physical interaction, acting on JUN [Pekarsky 2008, PMID 19064921]
Downstream: TCL1A inhibits (-) NFKBIA by physical interaction [Ropars 2009, PMID 19668332]
Downstream: TCL1A inhibits (-) AP-1_I by physical interaction, acting on JUN [Pekarsky 2008, PMID 19064921]
Downstream: TCL1A activates (+) AKT1 by physical interaction [Laine 2000, PMID 10983986]
Interacts with: AKT2 (Y2H) [PMID 11707444]; NFKBIA (Y2H) [PMID 19668332]; H2AC25 (IP) [PMID 16189514]; AKT3 (Y2H) [PMID 11707444]; AKT1 (IP) [PMID 15169787, 16189514]; CALCOCO2 (Y2H) [PMID 16189514, 17145710]